Ndufa13 (MGI:MGI:1914434)
Organism: Mus musculus
Type: Gene Ontology causal activity model

Annotated activities:
- Ndufa13 has ATP binding [PMID 10924506]
- Ndufa13 acts causally upstream of or within extrinsic apoptotic signaling pathway [PMID 10924506]
Other statements:
- Ndufa13 (located in mitochondrial inner membrane (part of brain)) [PMID 12865426]
- Ndufa13 (located in mitochondrial inner membrane (part of liver)) [PMID 12865426]
- Ndufa13 (located in mitochondrial inner membrane (part of metanephros)) [PMID 12865426]
- Ndufa13 (located in mitochondrion) [PMID 18614015]
- Ndufa13 (located in nucleus) [PMID 10924506]